Signalling family: ANGPT signalling
Organism: Mus musculus
Source: CellChatDB v2

Ligand -> receptor pairs (+ joins subunits):
1. Angpt1 -> Tek (secreted signaling; PMID 20651738)
2. Angpt2 -> Tek (secreted signaling; PMID 20651738)
3. Angpt2 -> Itga5+Itgb1 (secreted signaling; PMID 20651738, 25635707)

Co-inhibitory receptors: Ptprb, Tie1
Ligand-side genes: Angpt1 (Angiopoietin-1); Angpt2 (Angiopoietin-2)
Receptor genes: Itga5 (Integrin alpha-5); Itgb1 (Integrin beta-1); Tek (Angiopoietin-1 receptor)